GPR4-LPAR2 complex
Homo sapiens, CORUM

Functions: G protein-coupled receptor signaling pathway; lysophosphatidic acid receptor activity
Cell line: HEK293 cells
Purification: beta galactosidase complementation
Reference: PMID 17023202

Subunits (2):
- GPR4 (G protein-coupled receptor 4): G-protein coupled receptor 4
- LPAR2 (lysophosphatidic acid receptor 2): Lysophosphatidic acid receptor 2
